Alpha-ribazole biosynthesis in Chromobacterium violaceum (strain ATCC 12472 / DSM 30191 / JCM 1249 / CCUG 213 / NBRC 12614 / NCIMB 9131 / NCTC 9757 / MK)

Class: Nucleoside biosynthesis

Sub-pathway: alpha-ribazole from 5,6-dimethylbenzimidazole
Step 1 of 2: Nicotinate-nucleotide--dimethylbenzimidazole phosphoribosyltransferase, gene cobT (CV_0493), UniProt Q7P0S3, EC 2.4.2.21
  5,6-dimethylbenzimidazole + nicotinate beta-D-ribonucleotide = alpha-ribazole 5'-phosphate + nicotinate + H(+) [RHEA:11196]
  Function: Catalyzes the synthesis of alpha-ribazole-5'-phosphate from nicotinate mononucleotide (NAMN) and 5,6-dimethylbenzimidazole (DMB).
  Evidence for the pathway: by sequence model
